Transport systems of one family in the Transporter Classification Database (α-Type Channels).

The avian reovirus p10 protein of 98 aas and 1 TMS.
  Example: p10 of avian reovirus strain S1133 [Reoviruses]
  Substrates: ion
  Protein: Q992I4 - Membrane fusion protein p10 - Avian reovirus strain S1133 - 1 TMS - Membrane / Multi-pass membrane protein
  PMIDs: 11883183

Duck reovirus protein 10 (p10) of 97 aas and 1 TMS.
  Example: p10 of duck reovirus [Viruses]
  Substrates: ion
  Protein: U5LNH3 - Protein 10 - Duck reovirus - 1 TMS

p10 protein of 91 aas and 1 TMS.
  Example: p10 of Rousettus bat coronavirus
  Protein: AOF47155 - AOF47155.1 p10 protein - Rousettus bat coronavirus - 1 TMS

Membrane fusion protein, p10, of 95 aas and 1 central TMS. It has a cytoplasmic basic region and an N-terminal hydrophobic domain (HD) that has been hypothesized to function as a fusion peptide. Bulky aliphatic residues were found to be essential for optimal fusion, and an aromatic or highly hydrophobic side chain was found to be required at position 12 (Cheng et al. 2005). The requirement for hydrophilic residues within the HD was also examined: substitution of 10-Ser or 14-Ser with hydrophobic residues was found to reduce cell surface expression of p10 and delayed the onset of syncytium formation. Nonconservative substitutions of charged residues in the HD did not have an effect on fusion activity (Cheng et al. 2005).
  Example: p10 of Nelson Bay Virus
  Substrates: ion
  Protein: Q69C27 - Membrane fusion protein p10 - Pulau reovirus - 1 TMS

Uncharacterized protein of 103 aas and 1 TMS.
  Example: UP of Capsicum baccatum
  Protein: PHT57019.1 - hypothetical protein CQW23_05505 - Capsicum baccatum - 1 TMS

Glutamine Dumper 1 (GDU1) (158aas; 1 N-terminal TMS). Nonselective passive amino acid export stimulatory protein (Pratelli et al., 2010). Mutations affecting activity have been studied (Yu et al. 2015).
  Example: GDU1 of Arabidopsis thaliana (O81775) [Plants]
  Protein: GDU1 (O81775) - Protein GLUTAMINE DUMPER 1 - Arabidopsis thaliana (Mouse-ear cress) - 1 TMS - Cell membrane / Multi-pass membrane protein
  PMIDs: 10617198

GDU1 homologue of 178 aas and 1 TMS.
  Example: GDU1 homologue of Solanum lycopersicum (Tomato) (Lycopersicon esculentum)
  Protein: K4CIE0 - Uncharacterized protein - Solanum lycopersicum (Tomato) - 1 TMS

Uncharacterized protein of 171 aas and 1 TMS
  Example: UP of Brachypodium distachyon
  Protein: XP_003571051.2 - uncharacterized protein LOC100844080 - Brachypodium distachyon - 1 TMS

Uncharacterized homologue of glutamine dumper of 139 aas and 1 TMS.
  Example: UP of Handroanthus impetiginosus
  Protein: PIN02799 - PIN02799.1 hypothetical protein CDL12_24683 - Handroanthus impetiginosus - 1 TMS

Glutamine dumper 6 of 117 aas and 1 TMS
  Example: GDU1 of Capsella rubella
  Protein: R0EUA4 - Uncharacterized protein - Capsella rubella - 1 TMS - Membrane / Single-pass membrane protein

Name of this entry: The Avian Reovirus p10 Viroporin/Glutamine Dumper 1 (p10 Viroporin/GDU1) Family (TC 1.A.41).